Cytosolic Functions of MORC2 in Lipogenesis and Adipogenesis
Cytosolic Functions of MORC2 in Lipogenesis and Adipogenesis. Beatriz Sánchez-Solana, et al. Biochim Biophys Acta. ;1843(2):316-326. PMC3923981, F7

MORC2 and ACLY interact in the cytosol of MCF-7 cells. This interaction results in an induction of ACLY phosphorylation, and therefore, its activation. Because of the higher activity of ACLY, increased levels of Acetyl-CoA are accumulated, and thus available for the activation of the next steps of the fatty acid synthesis pathway, such as the activation of ACC and FAS. This event results ultimately in an increase in fatty acid levels. It has been observed that adipogenic signals (i.e. the adipogenic cocktail stimulator of adipocyte differentiation) increases the expression of MORC2 in the cytosol of the cells.

Candidate Homo sapiens genes, from OCR of the figure and alias matching: MORC2, ACLY, FAS
